Pathway: starch biosynthesis
Organism: Pisum sativum (Garden pea) (Lathyrus oleraceus)

Class: Glycan biosynthesis

Member: Granule-bound starch synthase 1, chloroplastic/amyloplastic, UniProt Q43092, EC 2.4.1.242
  an NDP-alpha-D-glucose + [(1->4)-alpha-D-glucosyl](n) = [(1->4)-alpha-D-glucosyl](n+1) + a ribonucleoside 5'-diphosphate + H(+) [RHEA:15873]
  Location: Plastid, chloroplast. Plastid, amyloplast
Member: Granule-bound starch synthase 2, chloroplastic/amyloplastic, UniProt Q43093, EC 2.4.1.21
  [(1->4)-alpha-D-glucosyl](n) + ADP-alpha-D-glucose = [(1->4)-alpha-D-glucosyl](n+1) + ADP + H(+) [RHEA:18189]
  Location: Plastid, chloroplast. Plastid, amyloplast
Member: 1,4-alpha-glucan-branching enzyme 1, chloroplastic/amyloplastic, gene SBEI, UniProt Q41058, EC 2.4.1.18
  Transfers a segment of a (1->4)-alpha-D-glucan chain to a primary hydroxy group in a similar glucan chain. PMID:7894509
  Location: Plastid, chloroplast. Plastid, amyloplast
  Function: Catalyzes the formation of the alpha-1,6-glucosidic linkages in starch by scission of a 1,4-alpha-linked oligosaccharide from growing alpha-1,4-glucan chains and the subsequent attachment of the oligosaccharide to the alpha-1,6 position. May preferentially transfer short chains during branching. Responsible for the synthesis of about 75% of the amylopectin found in the starch granules of mature embryos.
Member: 1,4-alpha-glucan-branching enzyme 1, chloroplastic/amyloplastic, gene SBEII, UniProt Q41059, EC 2.4.1.18
  Transfers a segment of a (1->4)-alpha-D-glucan chain to a primary hydroxy group in a similar glucan chain.
  Location: Plastid, chloroplast. Plastid, amyloplast
  Function: Catalyzes the formation of the alpha-1,6-glucosidic linkages in starch by scission of a 1,4-alpha-linked oligosaccharide from growing alpha-1,4-glucan chains and the subsequent attachment of the oligosaccharide to the alpha-1,6 position. May preferentially transfer long chains during branching.
